Pathway: ubiquinone biosynthesis
Organism: Providencia stuartii

Class: Cofactor biosynthesis

Member: 4-hydroxybenzoate octaprenyltransferase, gene ubiA, UniProt O52366, EC 2.5.1.39
  all-trans-octaprenyl diphosphate + 4-hydroxybenzoate = 4-hydroxy-3-(all-trans-octaprenyl)benzoate + diphosphate [RHEA:27782]
  Cofactors: Mg(2+)
  Location: Cell inner membrane; Multi-pass membrane protein
  Function: Catalyzes the prenylation of para-hydroxybenzoate (PHB) with an all-trans polyprenyl group. Mediates the second step in the final reaction sequence of ubiquinone-8 (UQ-8) biosynthesis, which is the condensation of the polyisoprenoid side chain with PHB, generating the first membrane-bound Q intermediate 3-octaprenyl-4-hydroxybenzoate.
  Evidence for the pathway: by sequence model
Regulator: Probable protein kinase UbiB, gene ubiB, UniProt O07443, EC 2.7.-.-
  Location: Cell inner membrane; Multi-pass membrane protein
  Function: Is probably a protein kinase regulator of UbiI activity which is involved in aerobic coenzyme Q (ubiquinone) biosynthesis. Required for the expression of 2'-N-acetyltransferase.
